SynGO synapse annotation of Slc18a2
GO-CAM causal activity model. Organism: Rattus norvegicus.
Rationale: In this study, Nirenberg et al. showed that VMAT2 is present in dense core vesicles and to a lesser extent in synaptic vesicles by electron microcopy. 22/11/2017 Pim - Based on the known transmembrane topology of the protein, the "integral component of ... membrane" term was chosen.. Experimental description: In brief, twelve adult, male Sprague-Dawley rats (250-400 g) were anesthetized with sodium pentobarbital and perfused through the ascending aorta with 50 ml of 3.75% (vol/vol) acrolein in 0.1 M phosphate buffer (PB) followed by 250 ml of 2% (wt/vol) paraformaldehyde. Sections (30-40 ,m) were cut on a vibratome, incubated in 1% sodium borohydride, cryoprotected, and freeze-thawed as described (11).

Annotated activities:
1. activity of Slc18a2 [electron microscopy, immunodetection assay: PMID 7568015]
   occurs in: neuronal dense core vesicle membrane (part of brainstem) [PMID 7568015]

Gene products: Slc18a2